# homocysteine S-methyltransferase
KEGG ortholog K00547
Symbol: mmuM, BHMT2
EC: 2.1.1.10

## Reactions catalysed
  S-Adenosyl-L-methionine + L-Homocysteine <=> S-Adenosyl-L-homocysteine + L-Methionine (R00650)
  S-Methyl-L-methionine + L-Homocysteine <=> 2 L-Methionine (R11063)

## Pathways
  Cysteine and methionine metabolism (map00270)
  One carbon pool by folate (map00670)
  Metabolic pathways (map01100)
  Biosynthesis of secondary metabolites (map01110)
  Folate transport and metabolism (map04981)

## Functional classification
  Enzymes > 2. Transferases > 2.1  Transferring one-carbon groups > 2.1.1  Methyltransferases > 2.1.1.10  homocysteine S-methyltransferase

## Genes in model organisms
  Homo sapiens (human): BHMT2
  Mus musculus (house mouse): Bhmt2
  Drosophila melanogaster (fruit fly): CG10621, Bhmt
  Caenorhabditis elegans (nematode): T13G4.4
  Saccharomyces cerevisiae (budding yeast): MHT1, SAM4
  Arabidopsis thaliana (thale cress): HMT3, HMT-1, HMT2
  Escherichia coli K-12 MG1655: mmuM
  Bacillus subtilis subsp. subtilis 168: mmuM
  Rattus norvegicus (rat): Bhmt2
  Danio rerio (zebrafish): zgc:172121
  Oryza sativa japonica (Japanese rice): 4324713, 4332095, 4348656, 4352747
  Mycobacterium tuberculosis H37Rv: mmuM

## Cross-references
  COG: COG2040
  GO: 0008898

## References
  Thanbichler M et al. S-methylmethionine metabolism in Escherichia coli. J Bacteriol 181:662-5 (1999) PMID:9882684
  Szegedi SS et al. Betaine-homocysteine S-methyltransferase-2 is an S-methylmethionine-homocysteine methyltransferase. J Biol Chem 283:8939-45 (2008) doi:10.1074/jbc.M710449200
  Neuhierl B et al. A family of S-methylmethionine-dependent thiol/selenol methyltransferases. Role in selenium tolerance and evolutionary relation. J Biol Chem 274:5407-14 (1999) PMID:10026151 [EC:2.1.1.280]
  Lyi SM et al. Molecular and biochemical characterization of the selenocysteine Se-methyltransferase gene and Se-methylselenocysteine synthesis in broccoli. Plant Physiol 138:409-20 (2005) PMID:15863700 [EC:2.1.1.280]
